# lipooligosaccharide transport system permease protein
KEGG ortholog K09694
Symbol: nodJ

Pathways
  ABC transporters (map02010)

Functional classification
  KEGG Orthology (KO) > Brite Hierarchies > Protein families: signaling and cellular processes > Transporters
  Transporters > ABC transporters, prokaryotic type > ABC-2 type and other transporters > Lipooligosaccharide transporter

Cross-references
  COG: COG0842
  TC: 3.A.1.102

References
  Braibant M et al. The ATP binding cassette (ABC) transport systems of Mycobacterium tuberculosis. FEMS Microbiol Rev 24:449-67 (2000) doi:10.1111/j.1574-6976.2000.tb00550.x
  Vazquez M et al. The NodL and NodJ proteins from Rhizobium and Bradyrhizobium strains are similar to capsular polysaccharide secretion proteins from gram-negative bacteria. Mol Microbiol 8:369-77 (1993) PMID:8316086
  Saier MH Jr et al. Evolutionary origins of multidrug and drug-specific efflux pumps in bacteria. FASEB J 12:265-74 (1998) PMID:9506471
